Reaction: a 7-methyloctanoyl-[acp] (MNXM1133926) + H(+) (MNXM1) + a malonyl-[acp] (MNXM731939) = a 9-methyl-3-oxodecanoyl-[acp] (MNXM1133937) + CO2 (MNXM13) + a soluble [acyl-carrier protein] (MNXM740695)
Mass and charge balanced.
Compounds:
- a 7-methyloctanoyl-[acp] (MNXM1133926; metacycM:7-Methyloctanoyl-ACPs), C23H41N3O9PS*2, charge -1, SMILES [*]N[C@@H](COP(=O)([O-])OCC(C)(C)[C@@H](O)C(=O)NCCC(=O)NCCSC(=O)CCCCCC(C)C)C([*])=O
- H(+) (MNXM1; mnx:PROTON), H, charge 1, SMILES [H+]
- a malonyl-[acp] (MNXM731939; metacycM:MALONYL-ACP), C17H26N3O11PS*2, charge -2, SMILES [*]N[C@@H](COP(=O)([O-])OCC(C)(C)[C@@H](O)C(=O)NCCC(=O)NCCSC(=O)CC(=O)[O-])C([*])=O
- a 9-methyl-3-oxodecanoyl-[acp] (MNXM1133937; metacycM:9-Methyl-3-Oxo-Decanoyl-ACPs), C25H43N3O10PS*2, charge -1, SMILES [*]N[C@@H](COP(=O)([O-])OCC(C)(C)[C@@H](O)C(=O)NCCC(=O)NCCSC(=O)CC(=O)CCCCCC(C)C)C([*])=O
- CO2 (MNXM13; chebi:16526), CO2, charge 0, SMILES O=C=O
- a soluble [acyl-carrier protein] (MNXM740695; metacycM:ACP), C14H25N3O8PS*2, charge -1, SMILES [*]N[C@@H](COP(=O)([O-])OCC(C)(C)[C@@H](O)C(=O)NCCC(=O)NCCS)C([*])=O

The same reaction in each source database:
- MetaCyc: a 7-methyloctanoyl-[acp] + a malonyl-[acp] + H+ => a 9-methyl-3-oxodecanoyl-[acp] + CO2 + a soluble [acyl-carrier protein]

Names: beta-ketoacyl-[acyl-carrier-protein] synthase II
EC numbers: 2.3.1.179 (beta-ketoacyl-[acyl-carrier-protein] synthase II)
Source identifiers: MetaCyc RXN-21654
MetaNetX MNXR193301
